Pathway figure: Change in TNFR1 signaling pathway in 3 h, 12 h, and 24 h groups after cerebral ischemia-reperfusion injury
Paper: Time-dependent variation of pathways and networks in a 24-hour window after cerebral ischemia-reperfusion injury. Li-Ying Wang, et al. BMC Syst Biol. 2015;9:11. PMC4355473, Figure 2
Possible Homo sapiens genes, matched automatically to the figure's text: TRADD, GCK, CAT, FADD, BID, HTRA2, XIAP, BAX

Caption: Change in TNFR1 signaling pathway in 3 h, 12 h, and 24 h groups after cerebral ischemia-reperfusion injury. Upward thermometers have red color and indicate up-regulated expression levels of the genes. The circles at the base of the thermometers in red, blue, and green represent significantly differential expressions in the 3 h, 12 h, and 24 h groups, respectively.
